Pathway figure: Main mechanisms involved in the development of hepatocarcinoma
Paper: Liver Cancer: Therapeutic Challenges and the Importance of Experimental Models. Marina Galicia-Moreno, et al. Can J Gastroenterol Hepatol. 2021;2021:8837811. PMC7937489, F1

Caption: Main mechanisms involved in the development of hepatocarcinoma. The chronic exposure of hepatoxic agents causes the activation of the signaling pathways. YAZ-HIPPO receptors regulate the YAZ/TAZ transcriptional dimer genes involved in increased cell proliferation, mesenchymal epithelial transition, and metastasis. On the other hand, WNT/AXIN regulates the translocation of β-catenin to the nucleus, forming the YAZ/TAZ-β-catenin-TCF trimer activating profibrotic factors such as TGF-β and proliferative factors such as C-Myc, contributing to tumorigenesis and metastasis and inducing resistance to anticancer drugs. Similarly, NF−κB signaling pathway and the dimers IKK-α and IKK-β induce differential translocation of NF−κB P50/P65; on the one hand, an increase of P65 is induced to the nucleus while p50 is not translocated, causing an increase in cell proliferation, inhibition of apoptosis, transformation of malignant cells, and contributing to drug resistance. Finally, PPARγ bound to its ligands has a dual effect, inhibiting the signaling pathway of β-catenin and NF-κB, but by binding to the PPRE region it can increase the expression of genes involved in apoptosis, inhibition of cell proliferation, and metastasis. Acetylation and methylation of histones, regulated by the HATs/HDACs and HMTs/HDMs balance and DNA methylation regulated by DNMT1 activity, are the main epigenetic marks associated with tumorigenesis.
